SynGO synapse annotation of Gabra3
GO-CAM causal activity model. Organism: Mus musculus.
Rationale: "To reveal the α3 subunit, we carried out both immunoperoxidase and silver-intensified immunogold reactions. As the α3 antibody recognized an extracellular epitope, the peroxidase reaction end product was observed primarily associated with the plasma membrane of the postsynaptic specialization of symmetric synapses (Figure (Figure4A).4A). However, due to its diffusion, the presynaptic active zone and some intracellular organelles located immediately underneath the postsynaptic membrane appeared also labeled (Figure (Figure4A).4A). On the other hand, silver-gold particles were directly observed at the postsynaptic membrane within the main body of symmetric synapses thus demonstrating a restricted localization of the α3 subunit to postsynaptic elements (Figure (Figure4B).4B)" Note: staining is more centered around the postsynapse. No quantification was included. - Based on the known transmembrane topology of the protein, the "integral component of ... membrane" term was chosen.. Experimental description: "Functional expression of the GABAA receptor α2 and α3 subunits at synapses between intercalated medial paracapsular neurons of mouse amygdala"

Annotated activities:
1. activity of Gabra3 [electron microscopy, immunodetection assay: PMID 22666188]
   occurs in: postsynaptic specialization membrane (part of GABA-ergic synapse (part of amygdala)) [PMID 22666188]

Gene products: Gabra3